Top ranking gene network by gScore from the gene list uploaded from the SSRI versus control analysis
Highly polygenic architecture of antidepressant treatment response: Comparative analysis of SSRI and NRI treatment in an animal model of depression. Karim Malki, et al. Am J Med Genet B Neuropsychiatr Genet. 2017 Apr;174(3):235-250. PMC5434854, F5

Top ranking gene network by gScore from the gene list uploaded from the SSRI versus control analysis. The pathway is highly enriched with fragments of canonical pathways and shows a gene‐network centered on the c‐Src gene complex. Several studies have found an association between Ephrin and antidepressants. Animal studies have found increased levels of ephrinA in response to stress in rats which is rescued by fluoxetine administration. [Color figure can be viewed at wileyonlinelibrary.com].

Automatic matches of the figure's words to Homo sapiens gene names (unchecked): HIF1A, SP1, HGF, GRB2, NCR2, TIAM1, FYN, RAC1, GRB7, CAT, CDC42, RGS3
